Ortholog: wee1-like protein kinase
KEGG ortholog K06632
Symbol: WEE1
EC: 2.7.11.1

Pathways
- Cell cycle (map04110)
- Human immunodeficiency virus 1 infection (map05170)

Diseases
- Oocyte/zygote/embryo maturation arrest (H01897)

Functional classification
- KEGG Orthology (KO) > Brite Hierarchies > Protein families: metabolism > Protein kinases
- KEGG Orthology (KO) > Brite Hierarchies > Protein families: genetic information processing > DNA repair and recombination proteins
- Enzymes > 2. Transferases > 2.7  Transferring phosphorus-containing groups > 2.7.11  Protein-serine/threonine kinases > 2.7.11.1  non-specific serine/threonine protein kinase
- Protein kinases > Serine/threonine kinases: Other > WEE family
- DNA repair and recombination proteins > Eukaryotic type > Check point factors > Other check point factors

Genes in model organisms
- Homo sapiens (human): WEE2, WEE1
- Mus musculus (house mouse): Wee1, Wee2
- Drosophila melanogaster (fruit fly): Wee1
- Arabidopsis thaliana (thale cress): WEE1
- Rattus norvegicus (rat): Wee1, Wee2
- Danio rerio (zebrafish): wee1, wee2
- Oryza sativa japonica (Japanese rice): WEE1

References
- Okamoto K et al. The existence of two distinct Wee1 isoforms in Xenopus: implications for the developmental regulation of the cell cycle. EMBO J 21:2472-84 (2002) doi:10.1093/emboj/21.10.2472
